# GDF2+BMP15
Organism: Homo sapiens

Receptors in cell-cell communication lists:
- BMPR1B+BMPR2+ACVR1B: listed by CellPhoneDB v5; Signaling by BMP; ligand-receptor